ACTB: innate immunity interactions
Curated in InnateDB. Organism: Homo sapiens.

- ACTB interacts with ELAVL1 (transcriptional regulation). coimmunoprecipitation, epithelial cell, cervical cancer cell line, PMID 17548472; electrophoretic mobility supershift assay, epithelial cell, cervical cancer cell line, PMID 17548472
- ACTB interacts with HNF1A (physical association). coimmunoprecipitation, hepatocyte, hepatoma cell line, PMID 18160415; affinity chromatography technology, PMID 18160415
- ACTB interacts with IL7R (physical association). anti bait coimmunoprecipitation, CD4-positive helper T cell, PMID 20167604
- ACTB interacts with KHDRBS1 (physical association). coimmunoprecipitation, epithelial cell, cervical cancer cell line, PMID 17548472
- ACTB interacts with LGALS13 (physical association). pull down, hepatocyte, liver cell line, PMID 15009185
- ACTB interacts with SLC11A1 (transcriptional regulation; SLC11A1 dna). pull down, myeloblast, promyelocytic leukemia cell line, PMID 21300803
- ACTB interacts with TPT1 (physical association). anti bait coimmunoprecipitation, epithelial cell, cervical cancer cell line, PMID 27607350
- ACTB physically associates with ACTB (physical association). pull down, T cell, embryonic kidney cell line, PMID 16189514; affinity chromatography technology, PMID 16189514; two hybrid, PMID 21516116
- ACTB physically interacts with EMD (physical interaction). affinity chromatography technology, epithelial cell, cervical cancer cell line, PMID 17620012
- ACTB physically interacts with TSC1 (physical interaction). two hybrid, PMID 17355907
- ACTG1 interacts with ACTB (physical association). two hybrid, PMID 21516116; two hybrid, PMID 25416956
- APP interacts with ACTB (physical association). coimmunoprecipitation, brain, PMID 16049941
- CAP2 interacts with ACTB (physical association). two hybrid, PMID 25416956
- CFL1 interacts with ACTB (physical association). two hybrid, PMID 25416956
- CFL2 interacts with ACTB (physical association). pull down, T cell, embryonic kidney cell line, PMID 16189514; affinity chromatography technology, PMID 16189514; two hybrid, PMID 21516116; two hybrid, PMID 25416956
- Complex of 103 interactors (physical association). anti bait coimmunoprecipitation, peripheral blood, PMID 22278372
- Complex of 3 interactors (physical association). anti bait coimmunoprecipitation, myeloblast, promyelocytic leukemia cell line, PMID 21300803
- Complex of 3 interactors (physical association). anti bait coimmunoprecipitation, platelet, peripheral blood, PMID 18948217
- Complex of 4 interactors (physical association; SLC11A1 dna). chromatin immunoprecipitation assay, myeloblast, promyelocytic leukemia cell line, PMID 21300803
- Complex of 7 interactors (physical association). anti bait coimmunoprecipitation, epithelial cell, cervical cancer cell line, PMID 27607350
- Complex of 7 interactors (physical association). pull down, epithelial cell, cervical cancer cell line, PMID 22483800
- DSTN interacts with ACTB (physical association). two hybrid, PMID 25416956
- EHHADH interacts with ACTB (physical association). two hybrid, PMID 25416956
- STAU1 interacts with ACTB (physical association). tandem affinity purification, epithelial cell, embryonic kidney cell line, PMID 15121898; affinity chromatography technology, PMID 23125841
- WDYHV1 interacts with ACTB (physical association). two hybrid, PMID 25416956